Reaction: allocryptopine + an oxidized flavin + H2O = a reduced flavin + (S)-cis-N-methylcanadine + O2
Not balanced or not checked.
Compounds:
- allocryptopine (MNXM3902; chebi:17390), C21H23NO5, charge 0, SMILES COC1=CC=C2CC(=O)C3=C(C=C4OCOC4=C3)CCN(C)CC2=C1OC
- an oxidized flavin (MNXM729100; chebi:60531), C12H8N4O2*, charge -1, SMILES [*]N1C2=CC(C)=C(C)C=C2N=C2C(=O)[N-]C(=O)N=C21
- H2O (WATER; mnx:WATER), H2O, charge 0, SMILES [H]O[H]
- a reduced flavin (MNXM728238; chebi:62787), C12H11N4O2*, charge 0, SMILES [*]N1C2=CC(C)=C(C)C=C2NC2=C1NC(=O)NC2=O
- (S)-cis-N-methylcanadine (MNXM732956; chebi:50540), C21H24NO4, charge 1, SMILES COC1=CC=C2C[C@H]3C4=CC5=C(C=C4CC[N@@+]3(C)CC2=C1OC)OCO5
- O2 (MNXM735438; chebi:15379), O2, charge 0, SMILES O=O

The same reaction in each source database:
- MetaCyc: (S)-cis-N-methylcanadine + dioxygen + a reduced [NADPH-hemoprotein reductase] => allocryptopine + H2O + an oxidized [NADPH-hemoprotein reductase] + H+

Names: methyltetrahydroprotoberberine 14-monooxygenase
EC numbers: 1.14.14.97 (methyltetrahydroprotoberberine 14-monooxygenase)
Source identifiers: MetaCyc 1.14.13.37-RXN
MetaNetX MNXR148405
